Relations of Homo sapiens MIR5003 in Comparative Toxicogenomics Database, through Pathway Commons

MIR5003 is affected by decabromodiphenyl ether [PMID 34166751].